EC 1.2.1.77: 3,4-dehydroadipyl-CoA semialdehyde dehydrogenase (NADP(+))

Reaction catalysed:
- (3Z)-6-oxohex-3-enoyl-CoA + NADP(+) + H2O = cis-3,4-dehydroadipyl-CoA + NADPH + 2 H(+)
Other names: 3,4-dehydroadipyl-CoA semialdehyde dehydrogenase
Comments:
- This enzyme catalyzes a step in the aerobic benzoyl-coenzyme A catabolic pathway in Azoarcus evansii and Burkholderia xenovorans.
- Formerly EC 1.2.1.n1.
Class: Oxidoreductases (EC 1.-.-.-) > Acting on the aldehyde or oxo group of donors (EC 1.2.-.-) > With NAD(+) or NADP(+) as acceptor (EC 1.2.1.-)
Rhea reactions: (3Z)-6-oxohex-3-enoyl-CoA + NADP(+) + H2O = cis-3,4-dehydroadipyl-CoA + NADPH + 2 H(+) (RHEA:25391)

Swiss-Prot proteins (1 in 1 organisms):
- Aromatoleum evansii (Azoarcus evansii): boxD (Q84HH8)
